A drug

Properties
  Formula: C35H38N4O6. 2HCl
  Exact mass: 682.2325
  Mol weight: 683.62

Efficacy
  Antihypertensive, Vasodilator, Calcium channel blocker

Targets
  CACNA1-L

Pathways of the targets
  Calcium signaling pathway (hsa04020)
  Cardiac muscle contraction (hsa04260)
  Adrenergic signaling in cardiomyocytes (hsa04261)
  Vascular smooth muscle contraction (hsa04270)

Metabolism
  Enzyme: CYP3A4

Class
  Cardiovascular agent
  DG01575  Calcium channel blocker
  DG01496  Calcium channel L type blocker
  DG03231  Antihypertensive
  DG01928  Dihydropyridine calcium channel blocker
  Metabolizing enzyme substrate
  DG01633  CYP3A/CYP3A4 substrate
  DG02913  CYP3A4 substrate

This drug is Manidipine hydrochloride (JP19).
KEGG drug D01553
Also called: Manidipine dihydrochloride; Calslot (TN)

Classification
  Anatomical Therapeutic Chemical (ATC) classification > C CARDIOVASCULAR SYSTEM > C08 CALCIUM CHANNEL BLOCKERS > C08C SELECTIVE CALCIUM CHANNEL BLOCKERS WITH MAINLY VASCULAR EFFECTS > C08CA Dihydropyridine derivatives > C08CA11 Manidipine
  Therapeutic category of drugs in Japan > 2  Agents affecting individual organs > 21  Cardiovascular agents > 214  Antihypertensives > 2149  Others
  Drug groups > Cardiovascular agent > DG01575  Calcium channel blocker > DG01496  Calcium channel L type blocker > DG00324  Manidipine
  Drug groups > Cardiovascular agent > DG03231  Antihypertensive > DG01928  Dihydropyridine calcium channel blocker > DG00324  Manidipine
  Drug groups > Metabolizing enzyme substrate > DG01633  CYP3A/CYP3A4 substrate > DG02913  CYP3A4 substrate > DG00324  Manidipine
  Drug classes > Cardiovascular agent > DG01928  Dihydropyridine calcium channel blocker
  Drug classes > Cardiovascular agent > DG03231  Antihypertensive
  Target-based classification of drugs > Ion channels > Voltage-gated ion channels > Calcium channels > CACNA1-L
  Drugs listed in the Japanese Pharmacopoeia > Chemicals
  Drug metabolizing enzymes and transporters [br08309.html] > Drug metabolizing enzymes

Comment
  Dihydropyridine derivative
  Therapeutic category: 2149
  ATC code: C08CA11
  Chemical structure group: DG00324
  Product (DG00324): D01553<JP>

Cross-references
  CAS: 89226-75-5
  PubChem: 7848616
  ChEBI: 31800
  LigandBox: D01553
  NIKKAJI: J321.708F
